Gene list: CYTOCHROME_P450_CYP71B
Species: Arabidopsis thaliana
Database: PlantGSEA
Description: Cytochrome P450 ,CYP71B
Collection: other

Genes (32):
- CYP71B20 (cytochrome P450, family 71, subfamily B, polypeptide 20)
- CYP71B10 (cytochrome P450, family 71, subfamily B, polypeptide 10)
- CYP71B16 (cytochrome P450, family 71, subfamily B, polypeptide 16)
- CYP71B25 (cytochrome P450, family 71, subfamily B, polypeptide 25)
- PAD3 (Cytochrome P450 superfamily protein)
- CYP71B38 (cytochrome P450, family 71, subfamily B, polypeptide 38)
- CYP71B36 (cytochrome P450, family 71, subfamily B, polypeptide 36)
- CYP71B31 (cytochrome P450, family 71, subfamily B, polypeptide 31)
- CYP71B35 (cytochrome P450, family 71, subfamily B, polypeptide 35)
- CYP71B23 (cytochrome P450, family 71, subfamily B, polypeptide 23)
- CYP71B14 (cytochrome P450, family 71, subfamily B, polypeptide 14)
- CYP71B4 (cytochrome P450, family 71, subfamily B, polypeptide 4)
- CYP71B9 (cytochrome P450, family 71, subfamily B, polypeptide 9)
- CYP71B3 (cytochrome P450, family 71, subfamily B, polypeptide 3)
- CYP71B28 (cytochrome P450, family 71, subfamily B, polypeptide 28)
- CYP71B24 (cytochrome P450, family 71, subfamily B, polypeptide 24)
- CYP71B7 (cytochrome P450, family 71 subfamily B, polypeptide 7)
- CYP71B34 (cytochrome P450, family 71, subfamily B, polypeptide 34)
- CYP71B17 (cytochrome P450, family 71, subfamily B, polypeptide 17)
- CYP71B2 (cytochrome P450, family 71, subfamily B, polypeptide 2)
- CYP71B37 (cytochrome P450, family 71, subfamily B, polypeptide 37)
- CYP71B6 (cytochrome p450 71b6)
- CYP71B11 (cytochrome p450, family 71, subfamily B, polypeptide 11)
- CYP71B22 (cytochrome P450, family 71, subfamily B, polypeptide 22)
- CYP71B26 (cytochrome P450, family 71, subfamily B, polypeptide 26)
- CYP71B21 (cytochrome P450, family 71, subfamily B, polypeptide 21)
- CYP71B30P (cytochrome P450, family 71, subfamily B, polypeptide 30 pseudogene)
- CYP71B19 (cytochrome P450, family 71, subfamily B, polypeptide 19)
- CYP71B12 (cytochrome P450, family 71, subfamily B, polypeptide 12)
- CYP71B5 (cytochrome p450 71b5)
- CYP71B29 (cytochrome P450, family 71, subfamily B, polypeptide 29)
- CYP71B13 (cytochrome P450, family 71, subfamily B, polypeptide 13)
